5-phospho-alpha-D-ribose 1-diphosphate biosynthesis in Clostridium acetobutylicum (strain ATCC 824 / DSM 792 / JCM 1419 / IAM 19013 / LMG 5710 / NBRC 13948 / NRRL B-527 / VKM B-1787 / 2291 / W)

Class: Metabolic intermediate biosynthesis

Sub-pathway: 5-phospho-alpha-D-ribose 1-diphosphate from D-ribose 5-phosphate (route I)
Step 1 of 1: Ribose-phosphate pyrophosphokinase, gene prs (CA_C3221), UniProt Q97E93, EC 2.7.6.1
  D-ribose 5-phosphate + ATP = 5-phospho-alpha-D-ribose 1-diphosphate + AMP + H(+) [RHEA:15609]
  Cofactors: Mg(2+)
  Location: Cytoplasm
  Function: Involved in the biosynthesis of the central metabolite phospho-alpha-D-ribosyl-1-pyrophosphate (PRPP) via the transfer of pyrophosphoryl group from ATP to 1-hydroxyl of ribose-5-phosphate (Rib-5-P).
  Evidence for the pathway: by sequence model
